peptide-O-fucosyltransferase
KEGG ortholog K11257
Symbol: FUT11, POFUT4
EC: 2.4.1.221

Pathways
  Other types of O-glycan biosynthesis (map00514)

Functional classification
  KEGG Orthology (KO) > Not Included in Pathway or Brite > Unclassified: metabolism > Enzymes with EC numbers

Genes in model organisms
  Homo sapiens (human): POFUT4
  Mus musculus (house mouse): Pofut4
  Rattus norvegicus (rat): Pofut4
  Danio rerio (zebrafish): pofut4

References
  Mollicone R et al. Activity, splice variants, conserved peptide motifs, and phylogeny of two new alpha1,3-fucosyltransferase families (FUT10 and FUT11). J Biol Chem 284:4723-38 (2009) doi:10.1074/jbc.M809312200
